Olfr458 (MGI:MGI:3030292)
Organism: Mus musculus
Type: Gene Ontology causal activity model

Annotated activities:
- Or2r11 acts causally upstream of or within G protein-coupled receptor signaling pathway [sequence alignment: PMID 14611657]
- Or2r11 acts causally upstream of or within sensory perception of smell [sequence alignment: PMID 14611657]
- Or2r11 has olfactory receptor activity [sequence alignment: PMID 14611657]
Other statements:
- Or2r11 (located in membrane) [sequence alignment: PMID 14611657]